Rspo3 (MGI:MGI:1920030)
GO-CAM causal activity model. Organism: Mus musculus.

Annotated activities:
- Rspo3 has frizzled binding; input Fzd8 [physical interaction: PMID 16543246]
- Rspo3 has heparin binding [direct assay: PMID 16543246]
- Rspo3 acts causally upstream of or within positive regulation of canonical Wnt signaling pathway [direct assay, mutant phenotype: PMID 16543246, PMID 18842812]
- Rspo3 acts causally upstream of or within angiogenesis [mutant phenotype: PMID 18842812]
- Rspo3 acts causally upstream of or within branching involved in labyrinthine layer morphogenesis [mutant phenotype: PMID 16963017]
- Rspo3 has signaling receptor binding [physical interaction: PMID 16543246]
Other statements:
- Rspo3 (located in extracellular region) [direct assay: PMID 16543246]